The Clarin (CLRN) Family (TC 9.A.46)

Transporter Classification Database family. Class 9: Incompletely Characterized Transport Systems; subclass 9.A: Recognized transporters of unknown biochemical mechanism. Superfamily: Tetraspan Junctional Complex Protein or MARVEL (4JC) Superfamily. 9 transport systems.

9.A.46.1.1  Tetraspanning Clarin-1, CLRN1 (USH3A gene). The causative protein which when mutated, gives rise to human Usher syndrome type 3A (Phillips et al. 2013), blind-deafness (Reiners et al. 2006). It exists in the USH complex involved in mechano-transduction in auditory hair cells and phooreceptors (Zallocchi et al. 2009; Ogun and Zallocchi 2014).
Example: Clarin-1 of Homo sapiens (P58418) [Animals]
Protein: CLRN1 (P58418) - Clarin-1 - Homo sapiens (Human) - 4 TMS - Membrane / Multi-pass membrane protein

9.A.46.1.2  Tetraspanning Clarin-2
Example: Clarin-2 of Homo sapiens (A0PK11) [Animals]
Protein: CLRN2 (A0PK11) - Clarin-2 - Homo sapiens (Human) - 4 TMS - Membrane / Multi-pass membrane protein

9.A.46.1.3  Tetraspanning Clarin-3
Example: Clarin-3 of Homo sapiens (Q8NCR9) [Animals]
Protein: CLRN3 (Q8NCR9) - Clarin-3 - Homo sapiens (Human) - 3 TMS - Membrane / Multi-pass membrane protein

9.A.46.1.4  Clarin-1 (Clrn1) of 232 aas and 4 TMSs. Present in hair cells and photreceptors where it's defect causes hearing and visual loss (Usher syndrome type 3 in humans) (Ogun and Zallocchi 2014).
Example: Clarin-1 of Danio rerio (Zebrafish) (Brachydanio rerio) [Animals]
Protein: clrn1 (Q6DGA8) - Clarin 1 - Danio rerio (Zebrafish) - 4 TMS

9.A.46.2.1  Sea anemone clarin homologue
Example: Clarin homologue of Nematostella vectensis (A7SGP9) [Animals]
Protein: A7SGP9 - Predicted protein - Nematostella vectensis (Starlet sea anemone) - 5 TMS

9.A.46.2.2  Uncharacterized protein of 224 aas and 4 TMSs.
Example: UP of Necator americanus (Human hookworm)
Protein: W2STN4 - Uncharacterized protein - Necator americanus (Human hookworm) - 4 TMS

9.A.46.2.3  Fly clarin homologue, CG1103 isoform A
Example: Clarin homologue of Drosophila melanogaster (Q960K3) [Animals]
Protein: CG1103 (Q960K3) - CG1103, isoform A - Drosophila melanogaster (Fruit fly) - 5 TMS

9.A.46.2.4  Uncharacterized protein of 225 aas and 4 TMSs
Example: UP of Acyrthosiphon pisum (Pea aphid)
Protein: J9K3K9 - Uncharacterized protein - Acyrthosiphon pisum (Pea aphid) - 4 TMS

9.A.46.2.5  Uncharacterized protein of 236 aas and 4 TMSs.
Example: UP of Lottia gigantea (Giant owl limpet)
Protein: V4ADA6 - Uncharacterized protein - Lottia gigantea (Giant owl limpet) - 4 TMS